Relations between molecules in a Homo sapiens pathway from NetPath.
Pathway Commons derived these pairs by rule from the database's reactions. Any PMIDs belong to those reactions, and may not test the pair.

- SMURF2 changes the state of ID1, ID3 [PMID 21933340].
- CDK2 controls phosphorylation of ID2 [PMID 9029153, 11706002]; ID3 [PMID 9372912, 15321928, 21712546, 22617229, 23749302, 25090023 and 2 more].
- Found in complexes with one another: ATF3, SMAD3.
- ATF3 interacts with SMAD3 [PMID 12718878, 20930144].
- ELK1 interacts with ID1, ID3 [PMID 10022839, 11134340]; ID2 [PMID 10022839].
- ELK3 interacts with ID2 [PMID 10022839].
- ELK4 interacts with ID1 [PMID 10022839, 11058077]; ID2 [PMID 10022839, 11134340]; ID3 [PMID 10022839].
- ETS2 interacts with ID1 [PMID 11234019].
- FHL2 interacts with ID2 [PMID 19417068].
- HES1 interacts with ID1, ID2, ID3, ID4 [PMID 11756408].
- ID1 interacts with IFI16 [PMID 11940648]; MYF5, MYOG [PMID 9242638, 32296183]; MYF6 [PMID 9242638]; MYOD1 [PMID 1922066, 8380166, 9242638, 9528857, 10022839, 12145280 and 3 more]; PSMD4 [PMID 9235903, 17891176]; SMURF2 [PMID 21933340, 33990575]; TCF12 [PMID 9242638, 20211142, 26496610, 32296183, 35440621]; TCF3 [PMID 1922066, 9242638, 10915743, 11591653, 15138269, 19125693 and 4 more]; TCF4 [PMID 9242638, 9584154, 11591653, 20231428, 21988832, 25609649 and 3 more]; TCF7L2 [PMID 11756408].
- ID2 interacts with IFI16 [PMID 11940648]; MYF5, MYF6, MYOG [PMID 9242638]; MYOD1 [PMID 1922066, 9242638, 10022839, 21209940]; OLIG1, OLIG2 [PMID 15280210]; PAX2 [PMID 11134340]; PAX5 [PMID 11134340, 18197815]; PAX8 [PMID 11134340, 18437010]; RB1 [PMID 7926730, 8649364, 11034201]; RBL1 [PMID 8649364, 11034201]; RBL2 [PMID 8649364, 11034201, 16776654]; SREBF1 [PMID 10585876, 18796641]; TCF12 [PMID 9242638, 16549780, 19321746, 26735018, 28514442, 33961781 and 1 more]; TCF3 [PMID 1922066, 9242638, 10915743, 11591653, 19321746, 19417068 and 5 more]; TCF7L2 [PMID 11756408].
- ID3 interacts with IFI16 [PMID 11940648]; MYF5 [PMID 9242638, 32296183]; MYF6, MYOG [PMID 9242638]; MYOD1 [PMID 8759016, 9242638, 10022839, 11756408]; PAX5 [PMID 11134340, 12054881]; SMURF2 [PMID 21933340]; SREBF1 [PMID 10585876, 18796641]; TCF12 [PMID 9242638, 20211142, 25416956, 31515488, 32296183, 35440621]; TCF7L2 [PMID 11756408].
- ID4 interacts with MYOD1, TCF7L2 [PMID 11756408]; OLIG1, OLIG2 [PMID 15280210].
- MYOD1 interacts with PSMD4 [PMID 9235903].
- PSMD4 interacts with TCF3 [PMID 9235903].

Genes (33): ATF3, CDK2, ELK1, ELK3, ELK4, ETS2, FHL2, HES1, ID1, ID2, ID3, ID4, IFI16, MYF5, MYF6, MYOD1, MYOG, OLIG1, OLIG2, PAX2, PAX5, PAX8, PSMD4, RB1, RBL1, RBL2, SMAD3, SMURF2, SREBF1, TCF12, TCF3, TCF4, TCF7L2

Pathway: ID